MNXR142987: Gly asp L exchange

Reaction: Gly asp L (MNXM731368) [side 1] = Gly asp L (MNXM731368) [side 2]
Mass and charge balanced. Transport between compartments.
Compounds:
- Gly asp L (MNXM731368; biggM:gly_asp__L)

The same reaction in each source database:
- BiGG EX_gly_asp__L_e (Gly asp L exchange): Gly asp L C6H9N2O5 [model boundary] = Gly asp L C6H9N2O5 [extracellular]
